An enzyme

Reaction:
* UDP-alpha-D-galactose + N-acetyl-beta-D-glucosaminylglycopeptide = UDP + beta-D-galactosyl-(1->4)-N-acetyl-beta-D-glucosaminylglycopeptide

Reactions in KEGG:
* UDP-alpha-D-galactose + N-Acetyl-beta-D-glucosaminyl-glycopeptide <=> UDP + beta-D-Galactosyl-1,4-N-acetyl-beta-D-glucosaminylglycopeptide (R04495)
* 2 UDP-D-galactose + Core fucose <=> 2 UDP + G00017 (R05989)

Substrates:
* UDP-alpha-D-galactose; N-acetyl-beta-D-glucosaminylglycopeptide

Products:
* UDP; beta-D-galactosyl-(1->4)-N-acetyl-beta-D-glucosaminylglycopeptide

Pathways:
* N-Glycan biosynthesis (map00510)
* Various types of N-glycan biosynthesis (map00513)
* Glycosaminoglycan biosynthesis - keratan sulfate (map00533)
* Metabolic pathways (map01100)

The enzyme described above: beta-N-acetylglucosaminylglycopeptide beta-1,4-galactosyltransferase
EC 2.4.1.38
Class: Transferases > Glycosyltransferases > Hexosyltransferases
Systematic name: UDP-alpha-D-galactose:N-acetyl-beta-D-glucosaminylglycopeptide 4-beta-galactosyltransferase
Also called: UDP-galactose---glycoprotein galactosyltransferase; glycoprotein 4-beta-galactosyl-transferase; beta-N-acetyl-beta1-4-galactosyltransferase; thyroid glycoprotein beta-galactosyltransferase; glycoprotein beta-galactosyltransferase; thyroid galactosyltransferase; uridine diphosphogalactose-glycoprotein galactosyltransferase; beta-N-acetylglucosaminyl-glycopeptide beta-1,4-galactosyltransferase; GalT; UDP-galactose:N-acetyl-beta-D-glucosaminylglycopeptide beta-1,4-galactosyltransferase; UDP-galactose:N-acetyl-beta-D-glucosaminylglycopeptide 4-beta-galactosyltransferase

Comment:
* Terminal N-acetyl-beta-D-glucosaminyl residues in polysaccharides, glycoproteins and glycopeptides can act as acceptor. High activity is shown towards such residues in branched-chain polysaccharides when these are linked by beta-1,6-links to galactose residues; lower activity towards residues linked to galactose by beta-1,3-links. A component of EC 2.4.1.22 (lactose synthase).

Orthologs:
* beta-1,4-galactosyltransferase 1 (B4GALT1, K07966): human B4GALT1
* beta-1,4-galactosyltransferase 3 (B4GALT3, K07968): human B4GALT3
* beta-1,4-galactosyltransferase 2 (B4GALT2, K07967): human B4GALT2

History:
* EC 2.4.1.38 created 1972, modified 1976, modified 1980, modified 1986

References:
* Beyer TA et al. Glycosyltransferases and their use in assessing oligosaccharide structure and structure-function relationships. Adv Enzymol Relat Areas Mol Biol 52:23-175 (1981) PMID:6784450
* Blanken WM et al. Biosynthesis of blood-group I and i substances. Specificity of bovine colostrum beta-N-acetyl-D-glucosaminide beta 1 leads to 4 galactosyltransferase. Eur J Biochem 127:547-52 (1982) PMID:6816588
* Blanken WM and Van den Eijnden DH. Biosynthesis of terminal Gal alpha 1----3Gal beta 1----4GlcNAc-R oligosaccharide sequences on glycoconjugates. Purification and acceptor specificity of a UDP-Gal:N-acetyllactosaminide alpha 1----3-galactosyltransferase from calf thymus. J Biol Chem 260:12927-34 (1985) PMID:3932335
* Spiro MJ and Spiro RG. Glycoprotein biosynthesis: studies on thyroglobulin. Thyroid galactosyltransferase. J Biol Chem 243:6529-37 (1968) PMID:5726898
